Possible Homo sapiens genes, matched automatically to the figure's text: MICE, TGFBR2, FASN, ACLY, KEAP1, TG
Possible Mus musculus genes, matched automatically to the figure's text: Tgfbr2, Scd1, Fasn, Acly, Keap1, Nfe2l2, Tg

Caption: Schematic representation of intergenerational hepatic effects in F1 offspring induced by paternal ZEN exposure. Red arrows indicate upregulation (upward) and downregulation (downward). Black arrows represent sequential biological processes. Key pathways affected include lipid metabolism, immune response, and oxidative stress
Paper: Paternal Zearalenone Exposure Is Associated with Hepatic Dysfunction in F1 Offspring: Insights from Proteomic Analysis. Hira Sayed, et al. Int J Mol Sci. 2026 Mar;27(5). PMC12984733, F10
Pathway figure: Intergenerational hepatic effects in F1 offspring induced by paternal ZEN exposure
